MNXR191113: Hydrolysis of Glycylleucine in the small intestine for cellular uptake

Reaction: L-leucine (MNXM1106761) + glycine (MNXM29) = glycyl-L-leucine (MNXM126241) + H2O (WATER)
Mass and charge balanced.
Compounds:
- L-leucine (MNXM1106761; chebi:57427), C6H13NO2, charge 0, SMILES CC(C)C[C@H]([NH3+])C(=O)[O-]
- glycine (MNXM29; chebi:57305), C2H5NO2, charge 0, SMILES [NH3+]CC(=O)[O-]
- glycyl-L-leucine (MNXM126241; chebi:143163), C8H16N2O3, charge 0, SMILES CC(C)C[C@H](NC(=O)C[NH3+])C(=O)[O-]
- H2O (WATER; mnx:WATER), H2O, charge 0, SMILES [H]O[H]
EC numbers: 3.4.11.1 (leucyl aminopeptidase); 3.4.11.2 (membrane alanyl aminopeptidase)

The same reaction in each source database:
- BiGG GLYLEUHYDROc (Hydrolysis of Glycylleucine in the small intestine for cellular uptake): Glycine + L-Leucine = H2O H2O + Glycylleucine
- SABIO-RK 15464: H2O + Glycyl-leucine = Glycine + L-Leucine
- ModelSEED rxn12845 (Gly-Leu aminopeptidase): H2O + Gly-Leu = Glycine + L-Leucine
- VMH GLYLEUHYDROc: Water + Glycylleucine => Glycine + L-leucine
